Pathway: L-arginine biosynthesis
Organism: Neisseria pharyngis

Class: Amino-acid biosynthesis

Sub-pathway: L-arginine from L-ornithine and carbamoyl phosphate
Step 1 of 3: Ornithine carbamoyltransferase, gene argF, UniProt O86408, EC 2.1.3.3
  carbamoyl phosphate + L-ornithine = L-citrulline + phosphate + H(+) [RHEA:19513]
  Location: Cytoplasm
